A mathematical model (Saccharomyces cerevisiae)

Compartments: cell (size 1) GO:0005829; extracellular (size 1) GO:0005576

Species
- ADP [cell]: initial 1.29; CHEBI:16761; KEGG C00008
- ATP [cell]: initial 4.29; CHEBI:15422; KEGG C00002
- acetaldehyde [cell]: symbol AcAld; initial 0.178141; CHEBI:15343; KEGG C00084
- 1,3-bisphosphoglycerate [cell]: symbol BPG; initial 0.000736873; CHEBI:16001; KEGG C00236
- dihydroxyacetone phosphate [cell]: symbol DHAP; initial 0.290344; CHEBI:16108; KEGG C00111
- fructose 1,6-bisphosphate [cell]: symbol F16bP; initial 1.1458; CHEBI:28013; KEGG C05378
- fructose 6-phosphate [cell]: symbol F6P; initial 0.0588603; CHEBI:16084; KEGG C05345
- glycerol 3-phosphate [cell]: symbol G3P; initial 0.0685007; CHEBI:15978; KEGG C00093
- glucose 6-phosphate [cell]: symbol G6P; initial 0.193121; CHEBI:17665; KEGG C00668
- glyceraldehyde 3-phosphate [cell]: symbol GAP; initial 0.0789728; CHEBI:29052; KEGG C00118
- glucose [cell]: symbol GLC; initial 1.57; CHEBI:4167; KEGG C00031
- NAD [cell]: initial 1.50329; CHEBI:15846; KEGG C00003
- 2-phosphoglycerate [cell]: symbol P2G; initial 0.0169345; CHEBI:17835; KEGG C00631
- 3-phosphoglycerate [cell]: symbol P3G; initial 0.117456; CHEBI:17794; KEGG C00197
- phosphoenolpyruvate [cell]: symbol PEP; initial 0.152501; CHEBI:18021; KEGG C00074
- pyruvate [cell]: symbol PYR; initial 0.527118; CHEBI:15361; KEGG C00022
- AMP [cell]: initial 0.44; fixed; CHEBI:16027; KEGG C00020
- NADH [cell]: initial 0.0867097; fixed; CHEBI:16908; KEGG C00004
- ethanol [cell]: symbol EtOH; initial 55.4726; fixed; CHEBI:16236; KEGG C00469
- fructose 2,6-bisphosphate [cell]: symbol F26bP; initial 0.003; fixed; CHEBI:28602; KEGG C00665
- glucose [extracellular]: symbol GLCx; initial 74; fixed; CHEBI:4167; KEGG C00031
- glycerol [cell]: symbol GLY; initial 0.15; fixed; CHEBI:17754; KEGG C00116
- succinate [cell]: symbol SUC; initial 0; fixed; CHEBI:30031; KEGG C00042
- trehalose [cell]: symbol TRH; initial 0.00384697; fixed; CHEBI:16551; KEGG C01083
- glycogen [cell]: initial 0; fixed; CHEBI:28087; KEGG C00182
- ADH1 [cell]: initial 0.0409771; fixed
- ADH5 [cell]: initial 0.0010625; fixed
- CDC19 [cell]: initial 0.512098; fixed
- ENO1 [cell]: initial 0.171593; fixed
- ENO2 [cell]: initial 0.493612; fixed
- FBA1 [cell]: initial 0.0367018; fixed
- GLK1 [cell]: initial 0.0112717; fixed
- GPD1 [cell]: initial 0.00170878; fixed
- GPD2 [cell]: initial 0.000198351; fixed
- GPM1 [cell]: initial 0.1825; fixed
- HOR2 [cell]: initial 0.00136837; fixed
- HXK1 [cell]: initial 0.00419519; fixed
- HXK2 [cell]: initial 0.0153328; fixed
- PDC1 [cell]: initial 0.266953; fixed
- PDC5 [cell]: initial 0.00308869; fixed
- PDC6 [cell]: initial 0.00163522; fixed
- PFK1 [cell]: initial 0.0116963; fixed
- PFK2 [cell]: initial 0.00975916; fixed
- PGI1 [cell]: initial 0.0345727; fixed
- PGK1 [cell]: initial 0.0644142; fixed
- PYK2 [cell]: initial 0.00151748; fixed
- RHR2 [cell]: initial 0.0127951; fixed
- TDH1 [cell]: initial 0.0877162; fixed
- TDH2 [cell]: initial 0; fixed
- TDH3 [cell]: initial 1.0511; fixed
- TPI1 [cell]: initial 0.0735895; fixed

Reactions
1. alcohol dehydrogenase (biochemical reaction): acetaldehyde [cell] + NADH [cell] <=> ethanol [cell] + NAD [cell]
   modifiers: ADH1 [cell], ADH5 [cell], acetaldehyde [cell], NADH [cell], ethanol [cell], NAD [cell]
   rate = cell * rmm_bb(AcAld, NADH, EtOH, NAD, Vmax, Kacald, Kiacald, Knadh, Kinadh, Ketoh, Kietoh, Knad, Kinad, Keq)
   with Vmax = 111.335 mM per second, Ketoh = 17 mM, Kinad = 0.92 mM, Keq = 14492.8, Knad = 0.17 mM, Knadh = 0.11 mM, Kinadh = 0.031 mM, Kacald = 1.11 mM, Kiacald = 1.1 mM, Kietoh = 90 mM
   KEGG R00754, EC 1.1.1.1, GO:0004022
2. adenylate kinase (biochemical reaction): 2 ADP [cell] <=> ATP [cell] + AMP [cell]
   modifiers: ADP [cell], AMP [cell], ATP [cell]
   rate = cell * rma(ADP * ADP, AMP * ATP, k, Keq)
   with k = 0.75 per mM per second, Keq = 0.45
   EC 2.7.4.3, GO:0004017, KEGG R00127
3. ATPase (biochemical reaction): ATP [cell] => ADP [cell]
   modifier: ATP [cell]
   rate = cell * imm1_np(ATP, Vmax, Katp)
   with Vmax = 1.13333 mM per second, Katp = 3 mM
   GO:0016887
4. enolase (biochemical reaction): 2-phosphoglycerate [cell] <=> phosphoenolpyruvate [cell]
   modifiers: ENO1 [cell], ENO2 [cell], 2-phosphoglycerate [cell], phosphoenolpyruvate [cell]
   rate = cell * rmm1(P2G, PEP, Vmax, Kp2g, Kpep, Keq)
   with Vmax = 3.36 mM per second, Kp2g = 0.04 mM, Keq = 6.7, Kpep = 0.5 mM
   KEGG R00658, EC 4.2.1.11, GO:0004634
5. fructosebisphosphate aldolase (biochemical reaction): fructose 1,6-bisphosphate [cell] <=> dihydroxyacetone phosphate [cell] + glyceraldehyde 3-phosphate [cell]
   modifiers: FBA1 [cell], fructose 1,6-bisphosphate [cell], dihydroxyacetone phosphate [cell], glyceraldehyde 3-phosphate [cell]
   rate = cell * rmm_ub(F16bP, DHAP, GAP, Vmax, Kf16bp, Kdhap, Kgap, Kigap, Keq)
   with Vmax = 1.57817 mM per second, Kf16bp = 0.3 mM, Keq = 0.069 mM, Kdhap = 2 mM, Kgap = 2.4 mM, Kigap = 10 mM
   KEGG R01068, EC 4.1.2.13, GO:0004332
6. glycerol 3-phosphate dehydrogenase (biochemical reaction): dihydroxyacetone phosphate [cell] + NADH [cell] <=> glycerol 3-phosphate [cell] + NAD [cell]
   modifiers: ADP [cell] (lowers the rate), ATP [cell] (lowers the rate), fructose 1,6-bisphosphate [cell] (lowers the rate), GPD1 [cell], GPD2 [cell], dihydroxyacetone phosphate [cell], NADH [cell], glycerol 3-phosphate [cell], NAD [cell]
   rate = cell * rmm2_3i(DHAP, NADH, G3P, NAD, F16bP, ATP, ADP, Vmax, Kdhap, Knadh, Kg3p, Knad, Kfbp, Katp, Kadp, Keq)
   with Vmax = 0.783333 mM per second, Knadh = 0.023 mM, Kdhap = 0.54 mM, Keq = 10000, Kfbp = 4.8 mM, Katp = 0.73 mM, Kadp = 2 mM, Knad = 0.93 mM, Kg3p = 1.2 mM
   EC 1.1.1.94, KEGG R00842
7. phosphoglyceromutase (biochemical reaction): 3-phosphoglycerate [cell] <=> 2-phosphoglycerate [cell]
   modifiers: GPM1 [cell], 3-phosphoglycerate [cell], 2-phosphoglycerate [cell]
   rate = cell * rmm1(P3G, P2G, Vmax, Kp3g, Kp2g, Keq)
   with Vmax = 43.0833 mM per second, Kp3g = 1.2 mM, Keq = 0.19, Kp2g = 0.08 mM
   EC 5.4.2.1, GO:0004619, KEGG R01518
8. glycerol 3-phosphatase (biochemical reaction): glycerol 3-phosphate [cell] => glycerol [cell]
   modifiers: HOR2 [cell], RHR2 [cell], glycerol 3-phosphate [cell]
   rate = cell * imm1_np(G3P, Vmax, Kg3p)
   with Vmax = 0.883333 mM per second, Kg3p = 3.5 mM
   EC 3.1.3.21, KEGG R00841
9. hexokinase [GLK1] (biochemical reaction): glucose [cell] + ATP [cell] <=> glucose 6-phosphate [cell] + ADP [cell]
   modifiers: GLK1 [cell] (raises the rate), glucose [cell], ATP [cell], glucose 6-phosphate [cell], ADP [cell]
   rate = cell * rmm2(GLC, ATP, G6P, ADP, GLK1 * kcat, Kglc, Katp, Kg6p, Kadp, Keq_HXK)
   with kcat = 0.0721 per second, Kglc = 0.0106 mM, Katp = 0.865 mM, Kg6p = 30 mM, Kadp = 0.23 mM
   KEGG R02848, EC 2.7.1.1, GO:0004396
10. hexokinase [HXK1] (biochemical reaction): glucose [cell] + ATP [cell] <=> glucose 6-phosphate [cell] + ADP [cell]
   modifiers: HXK1 [cell] (raises the rate), glucose [cell], ATP [cell], glucose 6-phosphate [cell], ADP [cell]
   rate = cell * rmm2(GLC, ATP, G6P, ADP, HXK1 * kcat, Kglc, Katp, Kg6p, Kadp, Keq_HXK)
   with kcat = 10.2 per second, Kglc = 0.15 mM, Katp = 0.293 mM, Kg6p = 30 mM, Kadp = 0.23 mM
   KEGG R02848, EC 2.7.1.1, GO:0004396
11. hexokinase [HXK2] (biochemical reaction): glucose [cell] + ATP [cell] <=> glucose 6-phosphate [cell] + ADP [cell]
   modifiers: HXK2 [cell] (raises the rate), glucose [cell], ATP [cell], glucose 6-phosphate [cell], ADP [cell]
   rate = cell * rmm2(GLC, ATP, G6P, ADP, HXK2 * kcat, Kglc, Katp, Kg6p, Kadp, Keq_HXK)
   with kcat = 63.1 per second, Kglc = 0.2 mM, Katp = 0.195 mM, Kg6p = 30 mM, Kadp = 0.23 mM
   KEGG R02848, EC 2.7.1.1, GO:0004396
12. pyruvate decarboxylase (biochemical reaction): pyruvate [cell] => acetaldehyde [cell]
   modifiers: PDC1 [cell], PDC5 [cell], PDC6 [cell], pyruvate [cell]
   rate = cell * hill(PYR, Vmax, Kpyr, nH)
   with Vmax = 14.2967 mM per second, Kpyr = 4.33 mM, nH = 1.9
   KEGG R00636, EC 4.1.1.1, GO:0004737
13. phosphofructokinase (biochemical reaction): ATP [cell] + fructose 6-phosphate [cell] => ADP [cell] + fructose 1,6-bisphosphate [cell]
   modifiers: AMP [cell] (raises the rate), fructose 2,6-bisphosphate [cell] (raises the rate), PFK1 [cell], PFK2 [cell], fructose 6-phosphate [cell], ATP [cell], fructose 1,6-bisphosphate [cell], ADP [cell]
   rate = cell * pfk_keq(F6P, ATP, F16bP, ADP, AMP, F26bP, min(PFK1, PFK2) * kcat, gR, Kf6p, Katp, L0, Ciatp, Kiatp, Camp, Kamp, Cf26, Kf26, Cf16, Kf16, Catp, Kadp, Keq)
   with kcat = 209.6 per second, gR = 5.12, Kf6p = 0.1 mM, Katp = 0.71 mM, L0 = 0.66, Ciatp = 100, Kiatp = 0.65 mM, Camp = 0.0845, Kamp = 0.0995 mM, Cf26 = 0.0174, Kf26 = 0.000682 mM, Cf16 = 0.397, Kf16 = 0.111 mM, Catp = 3, Kadp = 1 mM, Keq = 800
   EC 2.7.1.11, GO:0003872, KEGG R00756
14. phosphoglucose isomerase (biochemical reaction): glucose 6-phosphate [cell] <=> fructose 6-phosphate [cell]
   modifiers: PGI1 [cell], glucose 6-phosphate [cell], fructose 6-phosphate [cell]
   rate = cell * rmm1(G6P, F6P, Vmax, Kg6p, Kf6p, Keq)
   with Vmax = 17.6 mM per second, Kg6p = 1.4 mM, Keq = 0.29, Kf6p = 0.3 mM
   KEGG R00771, EC 5.3.1.9, GO:0004347
15. 3-phosphoglycerate kinase (biochemical reaction): ADP [cell] + 1,3-bisphosphoglycerate [cell] <=> ATP [cell] + 3-phosphoglycerate [cell]
   modifiers: PGK1 [cell], 1,3-bisphosphoglycerate [cell], ADP [cell], 3-phosphoglycerate [cell], ATP [cell]
   rate = cell * rmm2(BPG, ADP, P3G, ATP, Vmax, Kbpg, Kadp, Kp3g, Katp, Keq)
   with Vmax = 259.22 mM per second, Keq = 3200, Kp3g = 0.53 mM, Katp = 0.3 mM, Kbpg = 0.003 mM, Kadp = 0.2 mM
   KEGG R01512, EC 2.7.2.3, GO:0004618
16. pyruvate kinase (biochemical reaction): ADP [cell] + phosphoenolpyruvate [cell] <=> ATP [cell] + pyruvate [cell]
   modifiers: CDC19 [cell], PYK2 [cell], phosphoenolpyruvate [cell], ADP [cell], pyruvate [cell], ATP [cell]
   rate = cell * rmm2(PEP, ADP, PYR, ATP, Vmax, Kpep, Kadp, Kpyr, Katp, Keq)
   with Vmax = 16.6667 mM per second, Kpep = 0.14 mM, Kadp = 0.53 mM, Keq = 6500, Kpyr = 21 mM, Katp = 1.5 mM
   KEGG R00200, EC 2.7.1.40, GO:0004743
17. glyceraldehyde phosphate dehydrogenase (biochemical reaction): glyceraldehyde 3-phosphate [cell] + NAD [cell] <=> 1,3-bisphosphoglycerate [cell] + NADH [cell]
   modifiers: TDH1 [cell], TDH2 [cell], TDH3 [cell], glyceraldehyde 3-phosphate [cell], NAD [cell], 1,3-bisphosphoglycerate [cell], NADH [cell]
   rate = cell * rmm2(GAP, NAD, BPG, NADH, Vmax, Kgap, Knad, Kbpg, Knadh, Keq)
   with Vmax = 19.2 mM per second, Kgap = 0.21 mM, Knad = 0.09 mM, Kbpg = 0.0098 mM, Knadh = 0.06 mM, Keq = 0.00533413
   KEGG R01061, EC 1.2.1.12, GO:0004365
18. triosephosphate isomerase (biochemical reaction): dihydroxyacetone phosphate [cell] <=> glyceraldehyde 3-phosphate [cell]
   modifiers: TPI1 [cell], dihydroxyacetone phosphate [cell], glyceraldehyde 3-phosphate [cell]
   rate = cell * rma(DHAP, GAP, k, Keq)
   with k = 7500 per second, Keq = 0.045
   KEGG R01015, EC 5.3.1.1, GO:0004807
19. glycogen branch (biochemical reaction): ATP [cell] + glucose 6-phosphate [cell] => ADP [cell] + glycogen [cell]
   modifiers: ATP [cell], glucose 6-phosphate [cell]
   rate = cell * ima(ATP * G6P, k)
   with k = 0.0148042 per mM per second
   GO:0005978
20. succinate branch (biochemical reaction): 3 NAD [cell] + 2 acetaldehyde [cell] => 3 NADH [cell] + succinate [cell]
   modifiers: acetaldehyde [cell], NAD [cell]
   rate = cell * ima(AcAld * NAD, k)
   with k = 0.237257 per mM per second
   GO:0006105
21. trehalose branch (biochemical reaction): ATP [cell] + 2 glucose 6-phosphate [cell] => ADP [cell] + trehalose [cell]
   modifiers: ATP [cell], glucose 6-phosphate [cell]
   rate = cell * ima(ATP * G6P, k)
   with k = 0.0059217 per mM per second
   GO:0005992
22. glucose transport (transport): glucose [extracellular] <=> glucose [cell]
   modifiers: glucose [extracellular], glucose [cell]
   rate = cell * fd(GLCx, GLC, Vmax, Kglc, Ki)
   with Vmax = 3.35 mM per second, Kglc = 0.9 mM, Ki = 0.91
   GO:0015758

Rules and equations
- AMP = max(sum_AXP - ATP - ADP, 0)
- NADH = max(sum_NAD - NAD, 0)
- energy_charge = (ATP + ADP / 2) / sum_AXP
- fit_conc = sqrt(((1 - DHAP * volume * NA / 3496987)^2 + (1 - F16bP * volume * NA / 13800392)^2 + (1 - F6P * volume * NA / 708930)^2 + (1 - G6P * volume * NA / 2326001)^2 + (1 - GAP * volume * NA / 951170)^2 + (1 - GLC * volume * NA / 18909525)^2 + (1 - PEP * volume * NA / 1836769)^2 + (1 - PYR * volume * NA / 6348755)^2 + (1 - sum_PXG * volume * NA / 1618640)^2) / 9)
- sum_PXG = P2G + P3G

Functions
- fd(S, P, V, K, Ki) = V * (S - P) / K / (1 + S / K + P / K + Ki * S / K * P / K)
- rmm2(S1, S2, P1, P2, V, KS1, KS2, KP1, KP2, Keq) = V * (S1 * S2 / (KS1 * KS2) - P1 * P2 / (KS1 * KS2 * Keq)) / ((1 + S1 / KS1 + P1 / KP1) * (1 + S2 / KS2 + P2 / KP2))
- rmm1(S, P, V, KS, KP, Keq) = V * (S / KS - P / (KS * Keq)) / (1 + S / KS + P / KP)
- rmm_ub(S, P1, P2, V, KS, KP1, KP2, KiP2, Keq) = V * (S / KS - P1 * P2 / (KS * Keq)) / (1 + S / KS + P1 / KP1 + P2 / KP2 + S * P2 / (KS * KiP2) + P1 * P2 / (KP1 * KP2))
- rma(S, P, k, Keq) = k * (S - P / Keq)
- hill(S, Vmax, KS, nH) = Vmax * (S / KS)^nH / (1 + (S / KS)^nH)
- rmm_bb(S1, S2, P1, P2, V, KS1, KiS1, KS2, KiS2, KP1, KiP1, KP2, KiP2, Keq) = V * (S1 * S2 / (KS1 * KiS2) - P1 * P2 / (KS1 * KiS2 * Keq)) / (1 + S2 / KiS2 + S1 * KS2 / (KiS2 * KS1) + P1 * KP2 / (KiP2 * KP1) + P2 / KiP2 + S1 * S2 / (KiS2 * KS1) + S2 * P1 * KP2 / (KiS2 * KiP2 * KP1) + S1 * P2 * KS2 / (KiS2 * KiP2 * KS1) + P1 * P2 / (KP1 * KiP2) + S1 * S2 * P1 / (KiS2 * KiP1 * KS1) + S1 * P1 * P2 / (KiS1 * KiP2 * KP1))
- ima(S, k) = k * S
- pfk_keq(F6P, ATP, F16bP, ADP, AMP, F26bP, Vmax, gR, Kf6p, Katp, L0, Ciatp, Kiatp, Camp, Kamp, Cf26, Kf26, Cf16, Kf16, Catp, Kadp, Keq) = Vmax * gR * F6P / Kf6p * ATP / Katp * (1 - F16bP * ADP / (F6P * ATP) / Keq) * (1 + F6P / Kf6p + ATP / Katp + gR * F6P / Kf6p * ATP / Katp + F16bP / Kf16 + ADP / Kadp + gR * F16bP / Kf16 * ADP / Kadp) / ((1 + F6P / Kf6p + ATP / Katp + gR * F6P / Kf6p * ATP / Katp + F16bP / Kf16 + ADP / Kadp + gR * F16bP / Kf16 * ADP / Kadp)^2 + L0 * ((1 + Ciatp * ATP / Kiatp) / (1 + ATP / Kiatp))^2 * ((1 + Camp * AMP / Kamp) / (1 + AMP / Kamp))^2 * ((1 + Cf26 * F26bP / Kf26 + Cf16 * F16bP / Kf16) / (1 + F26bP / Kf26 + F16bP / Kf16))^2 * (1 + Catp * ATP / Katp)^2)
- max(a, b) = (a + b + abs(a - b)) / 2
- imm1_np(S, V, KS) = V * S / KS / (1 + S / KS)
- rmm2_3i(S1, S2, P1, P2, i1, i2, i3, V, KS1, KS2, KP1, KP2, Ki1, Ki2, Ki3, Keq) = V / (KS1 * KS2) * (S1 * S2 - P1 * P2 / Keq) / ((1 + i1 / Ki1 + i2 / Ki2 + i3 / Ki3) * (1 + S1 / KS1 + P1 / KP1) * (1 + S2 / KS2 + P2 / KP2))
- min(a, b) = (a + b - abs(a - b)) / 2

Parameters
Keq_HXK = 2000; NA (Avogadro constant) = 6.02214e+20 per mmol; sum_AXP = 6.02 mM; sum_NAD = 1.59 mM; volume = 2e-14 litre

Initial assignments
- ADH1 = 493540 / volume / NA
- ADH5 = 12797 / volume / NA
- CDC19 = 6167846 / volume / NA
- DHAP = 3496987 / volume / NA
- EtOH = 668127260 / volume / NA
- ENO1 = 2066714 / volume / NA
- ENO2 = 5945196 / volume / NA
- F16bP = 13800392 / volume / NA
- F6P = 708930 / volume / NA
- FBA1 = 442047 / volume / NA
- G6P = 2326001 / volume / NA
- GAP = 951170 / volume / NA
- GLC = 18909525 / volume / NA
- GPM1 = 2198082 / volume / NA
- GLK1 = 135760 / volume / NA
- G3P = 825042 / volume / NA
- GPD1 = 20581 / volume / NA
- GPD2 = 2389 / volume / NA
- HXK1 = 50528 / volume / NA
- HXK2 = 184673 / volume / NA
- HOR2 = 16481 / volume / NA
- PEP = 1836769 / volume / NA
- PYR = 6348755 / volume / NA
- PDC1 = 3215253 / volume / NA
- PDC5 = 37201 / volume / NA
- PDC6 = 19695 / volume / NA
- PFK1 = 140873 / volume / NA
- PFK2 = 117542 / volume / NA
- PGI1 = 416403 / volume / NA
- PGK1 = 775823 / volume / NA
- PYK2 = 18277 / volume / NA
- RHR2 = 154108 / volume / NA
- TRH = 46334 / volume / NA
- TDH1 = 1056478 / volume / NA
- TDH3 = 12659757 / volume / NA
- TPI1 = 886332 / volume / NA

This is Smallbone2013 - Glycolysis in S.cerevisiae - Iteration 05 (BioModels MODEL1303260005).

Organism: Saccharomyces cerevisiae

Smallbone2013 - Glycolysis in S.cerevisiae - Iteration 05
This model is described in the article:
A model of yeast glycolysis based on a consistent kinetic characterization of all its enzymes
Kieran Smallbone, Hanan L. Messiha, Kathleen M. Carroll, Catherine L. Winder, Naglis Malys, Warwick B. Dunn, Ettore Murabito, Neil Swainston, Joseph O. Dada, Farid Khan, Pınar Pir, Evangelos Simeonidis, Irena Spasić, Jill Wishart, Dieter Weichart, Neil W. Hayes, Daniel Jameson, David S. Broomhead, Stephen G. Oliver, Simon J. Gaskell, John E.G. McCarthy, Norman W. Paton, Hans V. Westerhoff, Douglas B. Kell, Pedro Mendes
FEBS Letters (in press)
Abstract:
We present an experimental and computational pipeline for the generation of kinetic models of metabolism, and demonstrate its application to glycolysis in Saccharomyces cerevisiae. Starting from an approximate mathematical model, we employ a “cycle of knowledge” strategy, identifying the steps with most control over flux. Kinetic parameters of the individual isoenzymes within these steps are measured experimentally under a standardised set of conditions. Experimental strategies are applied to establish a set of in vivo concentrations for isoenzymes and metabolites. The data are integrated into a mathematical model that is used to predict a new set of metabolite concentrations and reevaluate the control properties of the system. This bottom-up modelling study reveals that control over the metabolic network most directly involved in yeast glycolysis is more widely distributed than previously thought.